Mustn1 (MGI:MGI:1913425)
Organism: Mus musculus
Type: Gene Ontology causal activity model

Annotated activities:
- Mustn1 acts causally upstream of or within positive regulation of chondrocyte differentiation [PMID 19410023]
- Mustn1 has no recorded molecular function [GO_REF:0000015]
- Mustn1 acts causally upstream of or within positive regulation of chondrocyte proliferation [PMID 19410023]
- Mustn1 acts causally upstream of or within positive regulation of proteoglycan biosynthetic process [PMID 19410023]
- Mustn1 acts causally upstream of or within positive regulation of gene expression [PMID 19410023]
Other statements:
- Mustn1 (located in nucleus) [PMID 14718386]